RHEA:32155: S-adenosylmethionine:tRNA ribosyltransferase-isomerase (part 3 of 3)

- Pseudomonas syringae pv. syringae (strain B728a): queA, S-adenosylmethionine:tRNA ribosyltransferase-isomerase (Q9L6W2; by sequence model)
- Pseudomonas syringae pv. tomato (strain ATCC BAA-871 / DC3000): queA, S-adenosylmethionine:tRNA ribosyltransferase-isomerase (Q9L6W9; by sequence model)
- Psychrobacter arcticus (strain DSM 17307 / VKM B-2377 / 273-4): queA, S-adenosylmethionine:tRNA ribosyltransferase-isomerase (Q4FRV6; by sequence model)
- Psychrobacter cryohalolentis (strain ATCC BAA-1226 / DSM 17306 / VKM B-2378 / K5): queA, S-adenosylmethionine:tRNA ribosyltransferase-isomerase (Q1QAG2; by sequence model)
- Psychrobacter sp. (strain PRwf-1): queA, S-adenosylmethionine:tRNA ribosyltransferase-isomerase (A5WGS3; by sequence model)
- Ralstonia nicotianae (strain ATCC BAA-1114 / GMI1000) (Ralstonia solanacearum): queA, S-adenosylmethionine:tRNA ribosyltransferase-isomerase (Q8XVW5; by sequence model)
- Ralstonia pickettii (strain 12J): queA, S-adenosylmethionine:tRNA ribosyltransferase-isomerase (B2UC74; by sequence model)
- Rhizobium etli (strain ATCC 51251 / DSM 11541 / JCM 21823 / NBRC 15573 / CFN 42): queA, S-adenosylmethionine:tRNA ribosyltransferase-isomerase (Q2K8D6; by sequence model)
- Rhizobium etli (strain CIAT 652): queA, S-adenosylmethionine:tRNA ribosyltransferase-isomerase (B3PZR1; by sequence model)
- Rhizobium johnstonii (strain DSM 114642 / LMG 32736 / 3841) (Rhizobium leguminosarum bv. viciae): queA, S-adenosylmethionine:tRNA ribosyltransferase-isomerase (Q1MGM3; by sequence model)
- Rhizobium leguminosarum bv. trifolii (strain WSM2304): queA, S-adenosylmethionine:tRNA ribosyltransferase-isomerase (B5ZPR8; by sequence model)
- Rhizobium meliloti (strain 1021) (Ensifer meliloti) (Sinorhizobium meliloti): queA, S-adenosylmethionine:tRNA ribosyltransferase-isomerase (Q92PY5; by sequence model)
- Rhizobium rhizogenes (strain K84 / ATCC BAA-868) (Agrobacterium radiobacter): queA, S-adenosylmethionine:tRNA ribosyltransferase-isomerase (B9JFA8; by sequence model)
- Rhizorhabdus wittichii (strain DSM 6014 / CCUG 31198 / JCM 15750 / NBRC 105917 / EY 4224 / RW1) (Sphingomonas wittichii): queA, S-adenosylmethionine:tRNA ribosyltransferase-isomerase (A5V282; by sequence model)
- Rhodopseudomonas palustris (strain ATCC BAA-98 / CGA009): queA, S-adenosylmethionine:tRNA ribosyltransferase-isomerase (Q6N6L0; by sequence model)
- Rhodopseudomonas palustris (strain BisA53): queA, S-adenosylmethionine:tRNA ribosyltransferase-isomerase (Q07MX7; by sequence model)
- Rhodopseudomonas palustris (strain BisB5): queA, S-adenosylmethionine:tRNA ribosyltransferase-isomerase (Q137A8; by sequence model)
- Rhodopseudomonas palustris (strain TIE-1): queA, S-adenosylmethionine:tRNA ribosyltransferase-isomerase (B3QIN0; by sequence model)
- Rhodospirillum rubrum (strain ATCC 11170 / ATH 1.1.1 / DSM 467 / LMG 4362 / NCIMB 8255 / S1): queA, S-adenosylmethionine:tRNA ribosyltransferase-isomerase (Q2RXQ9; by sequence model)
- Rickettsia africae (strain ESF-5): queA, S-adenosylmethionine:tRNA ribosyltransferase-isomerase (C3PMQ3; by sequence model)
- Rickettsia akari (strain Hartford): queA, S-adenosylmethionine:tRNA ribosyltransferase-isomerase (A8GMK3; by sequence model)
- Rickettsia bellii (strain OSU 85-389): queA, S-adenosylmethionine:tRNA ribosyltransferase-isomerase (A8GVG9; by sequence model)
- Rickettsia bellii (strain RML369-C): queA, S-adenosylmethionine:tRNA ribosyltransferase-isomerase (Q1RI29; by sequence model)
- Rickettsia canadensis (strain McKiel): queA, S-adenosylmethionine:tRNA ribosyltransferase-isomerase (A8EXV6; by sequence model)
- Rickettsia conorii (strain ATCC VR-613 / Malish 7): queA, S-adenosylmethionine:tRNA ribosyltransferase-isomerase (Q92IY7; by sequence model)
- Rickettsia felis (strain ATCC VR-1525 / URRWXCal2) (Rickettsia azadi): queA, S-adenosylmethionine:tRNA ribosyltransferase-isomerase (Q4UMM7; by sequence model)
- Rickettsia peacockii (strain Rustic): queA, S-adenosylmethionine:tRNA ribosyltransferase-isomerase (C4K0Y4; by sequence model)
- Rickettsia prowazekii (strain Madrid E): queA, S-adenosylmethionine:tRNA ribosyltransferase-isomerase (Q9ZDV6; by sequence model)
- Rickettsia rickettsii (strain Iowa): queA, S-adenosylmethionine:tRNA ribosyltransferase-isomerase (B0BWL5; by sequence model)
- Rickettsia rickettsii (strain Sheila Smith): queA, S-adenosylmethionine:tRNA ribosyltransferase-isomerase (A8GR69; by sequence model)
- Rickettsia typhi (strain ATCC VR-144 / Wilmington): queA, S-adenosylmethionine:tRNA ribosyltransferase-isomerase (Q68XF6; by sequence model)
- Roseobacter denitrificans (strain ATCC 33942 / OCh 114) (Erythrobacter sp. (strain OCh 114)) (Roseobacter denitrificans): queA, S-adenosylmethionine:tRNA ribosyltransferase-isomerase (Q164S6; by sequence model)
- Rubrobacter xylanophilus (strain DSM 9941 / JCM 11954 / NBRC 16129 / PRD-1): queA, S-adenosylmethionine:tRNA ribosyltransferase-isomerase (Q1AWD5; by sequence model)
- Ruegeria pomeroyi (strain ATCC 700808 / DSM 15171 / DSS-3) (Silicibacter pomeroyi): queA, S-adenosylmethionine:tRNA ribosyltransferase-isomerase (Q5LRA3; by sequence model)
- Ruegeria sp. (strain TM1040) (Silicibacter sp.): queA, S-adenosylmethionine:tRNA ribosyltransferase-isomerase (Q1GHP0; by sequence model)
- Saccharophagus degradans (strain 2-40 / ATCC 43961 / DSM 17024): queA, S-adenosylmethionine:tRNA ribosyltransferase-isomerase (Q21KW2; by sequence model)
- Salmonella agona (strain SL483): queA, S-adenosylmethionine:tRNA ribosyltransferase-isomerase (B5EWT8; by sequence model)
- Salmonella arizonae (strain ATCC BAA-731 / CDC346-86 / RSK2980): queA, S-adenosylmethionine:tRNA ribosyltransferase-isomerase (A9MM58; by sequence model)
- Salmonella choleraesuis (strain SC-B67): queA, S-adenosylmethionine:tRNA ribosyltransferase-isomerase (Q57SF9; by sequence model)
- Salmonella dublin (strain CT_02021853): queA, S-adenosylmethionine:tRNA ribosyltransferase-isomerase (B5FKQ9; by sequence model)
- Salmonella enteritidis PT4 (strain P125109): queA, S-adenosylmethionine:tRNA ribosyltransferase-isomerase (B5QTF3; by sequence model)
- Salmonella gallinarum (strain 287/91 / NCTC 13346): queA, S-adenosylmethionine:tRNA ribosyltransferase-isomerase (B5R6Q6; by sequence model)
- Salmonella heidelberg (strain SL476): queA, S-adenosylmethionine:tRNA ribosyltransferase-isomerase (B4T8P4; by sequence model)
- Salmonella newport (strain SL254): queA, S-adenosylmethionine:tRNA ribosyltransferase-isomerase (B4SWP5; by sequence model)
- Salmonella paratyphi A (strain AKU_12601): queA, S-adenosylmethionine:tRNA ribosyltransferase-isomerase (B5BDC9; by sequence model)
- Salmonella paratyphi A (strain ATCC 9150 / SARB42): queA, S-adenosylmethionine:tRNA ribosyltransferase-isomerase (Q5PFT5; by sequence model)
- Salmonella paratyphi B (strain ATCC BAA-1250 / SPB7): queA, S-adenosylmethionine:tRNA ribosyltransferase-isomerase (A9MX31; by sequence model)
- Salmonella paratyphi C (strain RKS4594): queA, S-adenosylmethionine:tRNA ribosyltransferase-isomerase (C0Q7S8; by sequence model)
- Salmonella schwarzengrund (strain CVM19633): queA, S-adenosylmethionine:tRNA ribosyltransferase-isomerase (B4TZH8; by sequence model)
- Salmonella typhi: queA, S-adenosylmethionine:tRNA ribosyltransferase-isomerase (Q8Z8Y1; by sequence model)
- Salmonella typhimurium (strain LT2 / SGSC1412 / ATCC 700720): queA, S-adenosylmethionine:tRNA ribosyltransferase-isomerase (Q8ZRD9; by sequence model)
- Serratia proteamaculans (strain 568): queA, S-adenosylmethionine:tRNA ribosyltransferase-isomerase (A8GAM4; by sequence model)
- Shewanella amazonensis (strain ATCC BAA-1098 / SB2B): queA, S-adenosylmethionine:tRNA ribosyltransferase-isomerase (A1S7P3; by sequence model)
- Shewanella baltica (strain OS155 / ATCC BAA-1091): queA, S-adenosylmethionine:tRNA ribosyltransferase-isomerase (A3D6B2; by sequence model)
- Shewanella baltica (strain OS185): queA, S-adenosylmethionine:tRNA ribosyltransferase-isomerase (A6WQ53; by sequence model)
- Shewanella baltica (strain OS195): queA, S-adenosylmethionine:tRNA ribosyltransferase-isomerase (A9KUN1; by sequence model)
- Shewanella baltica (strain OS223): queA, S-adenosylmethionine:tRNA ribosyltransferase-isomerase (B8EDJ6; by sequence model)
- Shewanella denitrificans (strain OS217 / ATCC BAA-1090 / DSM 15013): queA, S-adenosylmethionine:tRNA ribosyltransferase-isomerase (Q12PE0; by sequence model)
- Shewanella frigidimarina (strain NCIMB 400): queA, S-adenosylmethionine:tRNA ribosyltransferase-isomerase (Q07ZM1; by sequence model)
- Shewanella halifaxensis (strain HAW-EB4): queA, S-adenosylmethionine:tRNA ribosyltransferase-isomerase (B0TND3; by sequence model)
- Shewanella loihica (strain ATCC BAA-1088 / PV-4): queA, S-adenosylmethionine:tRNA ribosyltransferase-isomerase (A3QFF6; by sequence model)
- Shewanella oneidensis (strain ATCC 700550 / JCM 31522 / CIP 106686 / LMG 19005 / NCIMB 14063 / MR-1): queA, S-adenosylmethionine:tRNA ribosyltransferase-isomerase (Q8ECM2; by sequence model)
- Shewanella pealeana (strain ATCC 700345 / ANG-SQ1): queA, S-adenosylmethionine:tRNA ribosyltransferase-isomerase (A8H2K7; by sequence model)
- Shewanella piezotolerans (strain WP3 / JCM 13877): queA, S-adenosylmethionine:tRNA ribosyltransferase-isomerase (B8CLC4; by sequence model)
- Shewanella putrefaciens (strain CN-32 / ATCC BAA-453): queA, S-adenosylmethionine:tRNA ribosyltransferase-isomerase (A4Y8C3; by sequence model)
- Shewanella sp. (strain ANA-3): queA, S-adenosylmethionine:tRNA ribosyltransferase-isomerase (A0KV49; by sequence model)
- Shewanella sp. (strain MR-4): queA, S-adenosylmethionine:tRNA ribosyltransferase-isomerase (Q0HKF8; by sequence model)
- Shewanella sp. (strain MR-7): queA, S-adenosylmethionine:tRNA ribosyltransferase-isomerase (Q0HWR0; by sequence model)
- Shewanella sp. (strain W3-18-1): queA, S-adenosylmethionine:tRNA ribosyltransferase-isomerase (A1RI66; by sequence model)
- Shewanella woodyi (strain ATCC 51908 / MS32): queA, S-adenosylmethionine:tRNA ribosyltransferase-isomerase (B1KNG3; by sequence model)
- Shigella boydii serotype 18 (strain CDC 3083-94 / BS512): queA, S-adenosylmethionine:tRNA ribosyltransferase-isomerase (B2U4K6; by sequence model)
- Shigella boydii serotype 4 (strain Sb227): queA, S-adenosylmethionine:tRNA ribosyltransferase-isomerase (Q325J6; by sequence model)
- Shigella dysenteriae serotype 1 (strain Sd197): queA, S-adenosylmethionine:tRNA ribosyltransferase-isomerase (Q32JF9; by sequence model)
- Shigella flexneri: queA, S-adenosylmethionine:tRNA ribosyltransferase-isomerase (P0A7G1; by sequence model)
- Shigella flexneri serotype 5b (strain 8401): queA, S-adenosylmethionine:tRNA ribosyltransferase-isomerase (Q0T7I4; by sequence model)
- Shigella sonnei (strain Ss046): queA, S-adenosylmethionine:tRNA ribosyltransferase-isomerase (Q3Z504; by sequence model)
- Shouchella clausii (strain KSM-K16) (Alkalihalobacillus clausii): queA, S-adenosylmethionine:tRNA ribosyltransferase-isomerase (Q5WHR3; by sequence model)
- Sinorhizobium medicae (strain WSM419) (Ensifer medicae): queA, S-adenosylmethionine:tRNA ribosyltransferase-isomerase (A6U8Y7; by sequence model)
- Sodalis glossinidius (strain morsitans): queA, S-adenosylmethionine:tRNA ribosyltransferase-isomerase (Q2NVA5; by sequence model)
- Solibacter usitatus (strain Ellin6076): queA, S-adenosylmethionine:tRNA ribosyltransferase-isomerase (Q01SU0; by sequence model)
- Sorangium cellulosum (strain So ce56) (Polyangium cellulosum (strain So ce56)): queA, S-adenosylmethionine:tRNA ribosyltransferase-isomerase (A9FI02; by sequence model)
- Sphingopyxis alaskensis (strain DSM 13593 / LMG 18877 / RB2256) (Sphingomonas alaskensis): queA, S-adenosylmethionine:tRNA ribosyltransferase-isomerase (Q1GR22; by sequence model)
- Staphylococcus aureus (strain COL): queA, S-adenosylmethionine:tRNA ribosyltransferase-isomerase (Q5HFC3; by sequence model)
- Staphylococcus aureus (strain JH1): queA, S-adenosylmethionine:tRNA ribosyltransferase-isomerase (A6U2A8; by sequence model)
- Staphylococcus aureus (strain JH9): queA, S-adenosylmethionine:tRNA ribosyltransferase-isomerase (A5ITG4; by sequence model)
- Staphylococcus aureus (strain MRSA252): queA, S-adenosylmethionine:tRNA ribosyltransferase-isomerase (Q6GG64; by sequence model)
- Staphylococcus aureus (strain MSSA476): queA, S-adenosylmethionine:tRNA ribosyltransferase-isomerase (Q6G8S9; by sequence model)
- Staphylococcus aureus (strain MW2): queA, S-adenosylmethionine:tRNA ribosyltransferase-isomerase (P65952; by sequence model)
- Staphylococcus aureus (strain Mu3 / ATCC 700698): queA, S-adenosylmethionine:tRNA ribosyltransferase-isomerase (A7X356; by sequence model)
- Staphylococcus aureus (strain Mu50 / ATCC 700699): queA, S-adenosylmethionine:tRNA ribosyltransferase-isomerase (P65950; by sequence model)
- Staphylococcus aureus (strain N315): queA, S-adenosylmethionine:tRNA ribosyltransferase-isomerase (P65951; by sequence model)
- Staphylococcus aureus (strain NCTC 8325 / PS 47): queA, S-adenosylmethionine:tRNA ribosyltransferase-isomerase (Q2FXT5; by sequence model)
- Staphylococcus aureus (strain Newman): queA, S-adenosylmethionine:tRNA ribosyltransferase-isomerase (A6QHI2; by sequence model)
- Staphylococcus aureus (strain USA300 / TCH1516): queA, S-adenosylmethionine:tRNA ribosyltransferase-isomerase (A8Z2G8; by sequence model)
- Staphylococcus aureus (strain USA300): queA, S-adenosylmethionine:tRNA ribosyltransferase-isomerase (Q2FG87; by sequence model)
- Staphylococcus aureus (strain bovine RF122 / ET3-1): queA, S-adenosylmethionine:tRNA ribosyltransferase-isomerase (Q2YT90; by sequence model)
- Staphylococcus epidermidis (strain ATCC 12228 / FDA PCI 1200): queA, S-adenosylmethionine:tRNA ribosyltransferase-isomerase (Q8CS92; by sequence model)
- Staphylococcus epidermidis (strain ATCC 35984 / DSM 28319 / BCRC 17069 / CCUG 31568 / BM 3577 / RP62A): queA, S-adenosylmethionine:tRNA ribosyltransferase-isomerase (Q5HNR1; by sequence model)
- Staphylococcus haemolyticus (strain JCSC1435): queA, S-adenosylmethionine:tRNA ribosyltransferase-isomerase (Q4L6Y5; by sequence model)
- Staphylococcus saprophyticus subsp. saprophyticus (strain ATCC 15305 / DSM 20229 / NCIMB 8711 / NCTC 7292 / S-41): queA, S-adenosylmethionine:tRNA ribosyltransferase-isomerase (Q49Y78; by sequence model)
- Stenotrophomonas maltophilia (strain R551-3): queA, S-adenosylmethionine:tRNA ribosyltransferase-isomerase (B4SSS0; by sequence model)
- Streptococcus agalactiae serotype III (strain NEM316): queA, S-adenosylmethionine:tRNA ribosyltransferase-isomerase (Q8E611; by sequence model)
- Streptococcus agalactiae serotype Ia (strain ATCC 27591 / A909 / CDC SS700): queA, S-adenosylmethionine:tRNA ribosyltransferase-isomerase (Q3K1Q9; by sequence model)
- Streptococcus agalactiae serotype V (strain ATCC BAA-611 / 2603 V/R): queA, S-adenosylmethionine:tRNA ribosyltransferase-isomerase (Q8E0D7; by sequence model)
- Streptococcus gordonii (strain Challis / ATCC 35105 / BCRC 15272 / CH1 / DL1 / V288): queA, S-adenosylmethionine:tRNA ribosyltransferase-isomerase (A8AYK5)
- Streptococcus mutans serotype c (strain ATCC 700610 / UA159): queA, S-adenosylmethionine:tRNA ribosyltransferase-isomerase (Q8DV72; by sequence model)
- Streptococcus pneumoniae (strain ATCC BAA-255 / R6): queA, S-adenosylmethionine:tRNA ribosyltransferase-isomerase (Q8DPA0; by sequence model)
- Streptococcus pneumoniae (strain Hungary19A-6): queA, S-adenosylmethionine:tRNA ribosyltransferase-isomerase (B1ICL6; by sequence model)
- Streptococcus pneumoniae serotype 19F (strain G54): queA, S-adenosylmethionine:tRNA ribosyltransferase-isomerase (B5E5S4; by sequence model)
- Streptococcus pneumoniae serotype 2 (strain D39 / NCTC 7466): queA, S-adenosylmethionine:tRNA ribosyltransferase-isomerase (Q04JT4; by sequence model)
- Streptococcus pneumoniae serotype 4 (strain ATCC BAA-334 / TIGR4): queA, S-adenosylmethionine:tRNA ribosyltransferase-isomerase (Q97Q15; by sequence model)
- Streptococcus pyogenes serotype M1: queA, S-adenosylmethionine:tRNA ribosyltransferase-isomerase (Q99Z49; by sequence model)
- Streptococcus pyogenes serotype M12 (strain MGAS2096): queA, S-adenosylmethionine:tRNA ribosyltransferase-isomerase (Q1JB00; by sequence model)
- Streptococcus pyogenes serotype M12 (strain MGAS9429): queA, S-adenosylmethionine:tRNA ribosyltransferase-isomerase (Q1JL45; by sequence model)
- Streptococcus pyogenes serotype M18 (strain MGAS8232): queA, S-adenosylmethionine:tRNA ribosyltransferase-isomerase (Q8P0D9; by sequence model)
- Streptococcus pyogenes serotype M2 (strain MGAS10270): queA, S-adenosylmethionine:tRNA ribosyltransferase-isomerase (Q1JG69; by sequence model)
- Streptococcus pyogenes serotype M28 (strain MGAS6180): queA, S-adenosylmethionine:tRNA ribosyltransferase-isomerase (Q48SR6; by sequence model)
- Streptococcus pyogenes serotype M3 (strain ATCC BAA-595 / MGAS315): queA, S-adenosylmethionine:tRNA ribosyltransferase-isomerase (P0DD76; by sequence model)
- Streptococcus pyogenes serotype M3 (strain SSI-1): queA, S-adenosylmethionine:tRNA ribosyltransferase-isomerase (P0DD77; by sequence model)
- Streptococcus pyogenes serotype M4 (strain MGAS10750): queA, S-adenosylmethionine:tRNA ribosyltransferase-isomerase (Q1J5Y6; by sequence model)
- Streptococcus pyogenes serotype M49 (strain NZ131): queA, S-adenosylmethionine:tRNA ribosyltransferase-isomerase (B5XM46; by sequence model)
- Streptococcus pyogenes serotype M5 (strain Manfredo): queA, S-adenosylmethionine:tRNA ribosyltransferase-isomerase (A2RDX5; by sequence model)
- Streptococcus pyogenes serotype M6 (strain ATCC BAA-946 / MGAS10394): queA, S-adenosylmethionine:tRNA ribosyltransferase-isomerase (Q5XBG3; by sequence model)
- Streptococcus sanguinis (strain SK36): queA, S-adenosylmethionine:tRNA ribosyltransferase-isomerase (A3CLX2; by sequence model)
- Streptococcus thermophilus (strain ATCC BAA-250 / LMG 18311): queA, S-adenosylmethionine:tRNA ribosyltransferase-isomerase (Q5M5E8; by sequence model)
- Streptococcus thermophilus (strain ATCC BAA-491 / LMD-9): queA, S-adenosylmethionine:tRNA ribosyltransferase-isomerase (Q03LS2; by sequence model)
- Streptococcus thermophilus (strain CNRZ 1066): queA, S-adenosylmethionine:tRNA ribosyltransferase-isomerase (Q5M0W1; by sequence model)
- Sulfurihydrogenibium sp. (strain YO3AOP1): queA, S-adenosylmethionine:tRNA ribosyltransferase-isomerase (B2V7F8; by sequence model)
- Sulfurimonas denitrificans (strain ATCC 33889 / DSM 1251) (Thiomicrospira denitrificans (strain ATCC 33889 / DSM 1251)): queA, S-adenosylmethionine:tRNA ribosyltransferase-isomerase (Q30PZ7; by sequence model)
- Symbiobacterium thermophilum (strain DSM 24528 / JCM 14929 / IAM 14863 / T): queA, S-adenosylmethionine:tRNA ribosyltransferase-isomerase (Q67Q93; by sequence model)
- Synechococcus elongatus (strain ATCC 33912 / PCC 7942 / FACHB-805) (Anacystis nidulans R2): queA, S-adenosylmethionine:tRNA ribosyltransferase-isomerase (Q31KP1; by sequence model)
- Synechococcus sp. (strain ATCC 27144 / PCC 6301 / SAUG 1402/1) (Anacystis nidulans): queA, S-adenosylmethionine:tRNA ribosyltransferase-isomerase (Q5N175; by sequence model)
- Synechococcus sp. (strain CC9311): queA, S-adenosylmethionine:tRNA ribosyltransferase-isomerase (Q0ICI5; by sequence model)
- Synechococcus sp. (strain CC9605): queA, S-adenosylmethionine:tRNA ribosyltransferase-isomerase (Q3AI33; by sequence model)
- Synechococcus sp. (strain CC9902): queA, S-adenosylmethionine:tRNA ribosyltransferase-isomerase (Q3AZ46; by sequence model)
- Synechococcus sp. (strain RCC307): queA, S-adenosylmethionine:tRNA ribosyltransferase-isomerase (A5GUY6; by sequence model)
- Synechococcus sp. (strain WH7803): queA, S-adenosylmethionine:tRNA ribosyltransferase-isomerase (A5GJ95; by sequence model)
- Synechocystis sp. (strain ATCC 27184 / PCC 6803 / Kazusa): queA, S-adenosylmethionine:tRNA ribosyltransferase-isomerase (Q55850; by sequence model)
- Syntrophomonas wolfei subsp. wolfei (strain DSM 2245B / Goettingen): queA, S-adenosylmethionine:tRNA ribosyltransferase-isomerase (Q0AX18; by sequence model)
- Syntrophotalea carbinolica (strain DSM 2380 / NBRC 103641 / GraBd1) (Pelobacter carbinolicus): queA, S-adenosylmethionine:tRNA ribosyltransferase-isomerase (Q3A3C1; by sequence model)
- Syntrophus aciditrophicus (strain SB): queA, S-adenosylmethionine:tRNA ribosyltransferase-isomerase (Q2LVG6; by sequence model)
- Thermoanaerobacter pseudethanolicus (strain ATCC 33223 / 39E) (Clostridium thermohydrosulfuricum): queA, S-adenosylmethionine:tRNA ribosyltransferase-isomerase (B0K958; by sequence model)
- Thermoanaerobacter sp. (strain X514): queA, S-adenosylmethionine:tRNA ribosyltransferase-isomerase (B0K0M0; by sequence model)
- Thermodesulfovibrio yellowstonii (strain ATCC 51303 / DSM 11347 / YP87): queA, S-adenosylmethionine:tRNA ribosyltransferase-isomerase (B5YKE5; by sequence model)
- Thermosipho africanus (strain TCF52B): queA, S-adenosylmethionine:tRNA ribosyltransferase-isomerase (B7IFB4; by sequence model)
- Thermosipho melanesiensis (strain DSM 12029 / CIP 104789 / BI429): queA, S-adenosylmethionine:tRNA ribosyltransferase-isomerase (A6LJ38; by sequence model)
- Thermosynechococcus vestitus (strain NIES-2133 / IAM M-273 / BP-1): queA, S-adenosylmethionine:tRNA ribosyltransferase-isomerase (Q8DKD7; by sequence model)
- Thermotoga maritima (strain ATCC 43589 / DSM 3109 / JCM 10099 / NBRC 100826 / MSB8): queA, S-adenosylmethionine:tRNA ribosyltransferase-isomerase (Q9WZ44)
- Thermotoga petrophila (strain ATCC BAA-488 / DSM 13995 / JCM 10881 / RKU-1): queA, S-adenosylmethionine:tRNA ribosyltransferase-isomerase (A5IJK0; by sequence model)
- Thermotoga sp. (strain RQ2): queA, S-adenosylmethionine:tRNA ribosyltransferase-isomerase (B1L8S0; by sequence model)
- Thermus thermophilus (strain ATCC 27634 / DSM 579 / HB8): queA, S-adenosylmethionine:tRNA ribosyltransferase-isomerase (Q5SMH0; by sequence model)
- Thermus thermophilus (strain ATCC BAA-163 / DSM 7039 / HB27): queA, S-adenosylmethionine:tRNA ribosyltransferase-isomerase (Q72JS5; by sequence model)
- Thioalkalivibrio sulfidiphilus (strain HL-EbGR7): queA, S-adenosylmethionine:tRNA ribosyltransferase-isomerase (B8GTQ5; by sequence model)
- Thiobacillus denitrificans (strain ATCC 25259 / T1): queA, S-adenosylmethionine:tRNA ribosyltransferase-isomerase (Q3SH62; by sequence model)
- Tolumonas auensis (strain DSM 9187 / NBRC 110442 / TA 4): queA, S-adenosylmethionine:tRNA ribosyltransferase-isomerase (C4L7L4; by sequence model)
- Treponema denticola (strain ATCC 35405 / DSM 14222 / CIP 103919 / JCM 8153 / KCTC 15104): queA, S-adenosylmethionine:tRNA ribosyltransferase-isomerase (Q73JQ7; by sequence model)
- Trichlorobacter lovleyi (strain ATCC BAA-1151 / DSM 17278 / SZ) (Geobacter lovleyi): queA, S-adenosylmethionine:tRNA ribosyltransferase-isomerase (B3E2S1; by sequence model)
- Trichormus variabilis (strain ATCC 29413 / PCC 7937) (Anabaena variabilis): queA, S-adenosylmethionine:tRNA ribosyltransferase-isomerase (Q3M3N7; by sequence model)
- Vesicomyosocius okutanii subsp. Calyptogena okutanii (strain HA): queA, S-adenosylmethionine:tRNA ribosyltransferase-isomerase (A5CXQ6; by sequence model)
- Vibrio atlanticus (strain LGP32) (Vibrio splendidus (strain Mel32)): queA, S-adenosylmethionine:tRNA ribosyltransferase-isomerase (B7VJR7; by sequence model)
- Vibrio campbellii (strain ATCC BAA-1116): queA, S-adenosylmethionine:tRNA ribosyltransferase-isomerase (A7MT82; by sequence model)
- Vibrio cholerae serotype O1 (strain ATCC 39315 / El Tor Inaba N16961): queA, S-adenosylmethionine:tRNA ribosyltransferase-isomerase (Q9KTZ1; by sequence model)
- Vibrio cholerae serotype O1 (strain ATCC 39541 / Classical Ogawa 395 / O395): queA, S-adenosylmethionine:tRNA ribosyltransferase-isomerase (A5F3H1; by sequence model)
- Vibrio cholerae serotype O1 (strain M66-2): queA, S-adenosylmethionine:tRNA ribosyltransferase-isomerase (C3LSZ2; by sequence model)
- Vibrio parahaemolyticus serotype O3:K6 (strain RIMD 2210633): queA, S-adenosylmethionine:tRNA ribosyltransferase-isomerase (Q87S37; by sequence model)
- Vibrio vulnificus (strain CMCP6): queA, S-adenosylmethionine:tRNA ribosyltransferase-isomerase (Q8DEX9; by sequence model)
- Vibrio vulnificus (strain YJ016): queA, S-adenosylmethionine:tRNA ribosyltransferase-isomerase (Q7MNH2; by sequence model)
- Xanthobacter versatilis: queA, S-adenosylmethionine:tRNA ribosyltransferase-isomerase (A7IN97; by sequence model)
- Xanthomonas campestris pv. campestris (strain 8004): queA, S-adenosylmethionine:tRNA ribosyltransferase-isomerase (Q4UVX3; by sequence model)
- Xanthomonas campestris pv. campestris (strain ATCC 33913 / DSM 3586 / NCPPB 528 / LMG 568 / P 25): queA, S-adenosylmethionine:tRNA ribosyltransferase-isomerase (Q8P867; by sequence model)
- Xanthomonas campestris pv. campestris (strain B100): queA, S-adenosylmethionine:tRNA ribosyltransferase-isomerase (B0RRR0; by sequence model)
- Xanthomonas citri pv. citri (strain 306): queA, S-adenosylmethionine:tRNA ribosyltransferase-isomerase (Q8PJL6; by sequence model)
- Xanthomonas euvesicatoria pv. vesicatoria (strain 85-10) (Xanthomonas campestris pv. vesicatoria): queA, S-adenosylmethionine:tRNA ribosyltransferase-isomerase (Q3BS36; by sequence model)
- Xanthomonas oryzae pv. oryzae (strain KACC10331 / KXO85): queA, S-adenosylmethionine:tRNA ribosyltransferase-isomerase (Q5GZY2; by sequence model)
- Xylella fastidiosa (strain 9a5c): queA, S-adenosylmethionine:tRNA ribosyltransferase-isomerase (Q9PDR5; by sequence model)
- Xylella fastidiosa (strain M12): queA, S-adenosylmethionine:tRNA ribosyltransferase-isomerase (B0U6A9; by sequence model)
- Xylella fastidiosa (strain M23): queA, S-adenosylmethionine:tRNA ribosyltransferase-isomerase (B2I961; by sequence model)
- Xylella fastidiosa (strain Temecula1 / ATCC 700964): queA, S-adenosylmethionine:tRNA ribosyltransferase-isomerase (Q87DW7; by sequence model)
- Yersinia enterocolitica serotype O:8 / biotype 1B (strain NCTC 13174 / 8081): queA, S-adenosylmethionine:tRNA ribosyltransferase-isomerase (A1JNT4; by sequence model)
- Yersinia pestis: queA, S-adenosylmethionine:tRNA ribosyltransferase-isomerase (Q8ZC32; by sequence model)
- Yersinia pestis bv. Antiqua (strain Angola): queA, S-adenosylmethionine:tRNA ribosyltransferase-isomerase (A9R352; by sequence model)
- Yersinia pseudotuberculosis serotype I (strain IP32953): queA, S-adenosylmethionine:tRNA ribosyltransferase-isomerase (Q66DW6; by sequence model)
- Yersinia pseudotuberculosis serotype IB (strain PB1/+): queA, S-adenosylmethionine:tRNA ribosyltransferase-isomerase (B2K6S5; by sequence model)
- Yersinia pseudotuberculosis serotype O:1b (strain IP 31758): queA, S-adenosylmethionine:tRNA ribosyltransferase-isomerase (A7FLF6; by sequence model)
- Yersinia pseudotuberculosis serotype O:3 (strain YPIII): queA, S-adenosylmethionine:tRNA ribosyltransferase-isomerase (B1JIF0; by sequence model)
- Zymomonas mobilis subsp. mobilis (strain ATCC 31821 / ZM4 / CP4): queA, S-adenosylmethionine:tRNA ribosyltransferase-isomerase (Q5NP84; by sequence model)

Literature: PMID:7849103, PMID:10810734, PMID:12731872, PMID:8347586
